GnRH-II signaling in ovarian cancer cells assuming that a truncated GnRH-II receptor (A) or no GnRH-II receptor (B) exists
Role of Gonadotropin-Releasing Hormone (GnRH) in Ovarian Cancer. Carsten Gründker, et al. Cells. 2021 Feb;10(2):437. PMC7922220, F2

Schematic representation of GnRH-II signaling in ovarian cancer cells assuming that a truncated GnRH-II receptor (A) or no GnRH-II receptor (B) exists. (A) Binding of GnRH-II agonists, GnRH-I antagonists and GnRH-II antagonists to the truncated GnRH-II receptor cause PTP activation leading to dephopsphorylation of activated EGF-R. In addition, GnRH-II antagonists induce apoptosis through activation of p38, JNK and the intrinsic apoptotic pathway. GnRH-I agonists only couple to the GnRH-I receptor. Signal transduction mechanisms and further details are described in and the text. (B) Signal transduction of GnRH-I and GnRH-II and their agonistic as well as antagonistic analogs through the GnRH-I-R if no GnRH-II-R exists. Signaling and details are described in the text. Abbreviations: AP-1, activator protein-1; Bax, B-cell lymphoma 2 (Bcl-2)-associated X protein; EGF, epidermal growth factor; EGF-R, EGF receptor; ERK1/2, p44/42 mitogen-activated protein (MAP) kinase; GDP, guanosine diphosphate; GnRH, gonadotropin-releasing hormone; JNK, c-Jun N-terminal kinase; JunD, transcription factor JunD; P38, mitogen-activated protein kinase P38; PI3K, phosphoinositide 3-kinase; PTP, protein tyrosine phosphatase. Signal transduction pathway affected by GnRH-I agonists, GnRH-I antagonists, and GnRH-II agonists are marked brown. GnRH-II antagonist-induced signaling is marked red.

Automatic matches of the figure's words to Homo sapiens gene names (unchecked): EGF, EGFR, BAX, JUND
